MNXR96584: Celluase

Reaction: Cellulose (n=4 repeating units) (MNXM147063) + H2O (WATER) = 2 D-cellobiose (MNXM726888)
Not balanced or not checked.

The same reaction in each source database:
- BiGG CELASE1 (Celluase): 2 Cellobiose = H2O H2O + Cellulose (n=4 repeating units)
- BiGG CELASEpp (Endo 1 4 D glucanase cellolose): 2 Cellobiose = H2O H2O + Cellulose (n=4 repeating units)
